Pathway figure: TRPM2 in neurological disorders: A
Paper: Pathophysiological significance of the TRPM2 ion channel as a potential target in cancer, neurological disorders, and ischemia/reperfusion injury. Sara Sultana, et al. Pharmacol Res. 2026 Mar;225(NA). PMC13001073, F4
Automatic matches of the figure's words to Homo sapiens gene names (unchecked): TRPM2, NLRP3, TNF, BNIP3, ENDOG, MTOR

Caption: Role of TRPM2 in neurological disorders: A. Alzheimer’s disease (AD), B. Parkinson’s disease, C. Epilepsy. A. In Alzheimer’s disease (AD), amyloid-beta (Aβ) plaque induces reactive oxygen species (ROS) generation that stimulates TRPM2 activation in brain tissues. TRPM2-mediated high Ca2+ influx regulates the downstream intracellular signaling pathways and molecules that trigger neuronal apoptosis, neuroinflammation, and neurovascular dysfunction, contributing to the AD pathogenesis. In neurons, TRPM2-regulated Ca2+ overload disrupts lysosomal and mitochondrial activity that induces overproduction of mitochondrial ROS and activation of the mitochondrial apoptotic pathway, resulting in neuronal cell death. Simultaneously, TRPM2 mediates neuroinflammation by inducing the release of pro-inflammatory cytokines, including TNF-α, IL-6, IL-β, leading to the activation of the glial cells (microglia and astrocytes). Additionally, TRPM2-regulated elevated Ca2+ level disrupts the endothelial cell permeability, causing neurovascular dysfunction and aiding Aβ accumulation. B. In Parkinson’s disease, TRPM2 mediates dopaminergic neuronal damage by regulating the AKT/Gsk-3β/Cas-3 apoptotic signaling axis and triggering the mitochondrial apoptotic pathway. Concurrently, TRPM2 triggers neuroinflammation through Ca2+ signaling that stimulates pro-inflammatory cytokine release (TNF-α, IL-6, IL-β) in glial cells (likewise AD pathogenesis). C. In epileptic seizure, TRPM2 mediates activation of the BNIP3/apoptosis-inducing factor (AIF)/endonuclease G (Endo G) signaling cascade that causes DNA fragmentation and nuclear damage, activating the caspase-independent apoptosis of neuronal cells. Additionally, it induces the mitochondrial apoptotic pathway and excessive autophagy, exacerbating the cell damage. Moreover, TRPM2 triggers neuroinflammation by activating the glial cells and modulating the AMPK/mTOR pathway to inhibit autophagy, thus preventing glial cells from transitioning towards a non-inflammatory state
